Organism: Salmonella schwarzengrund (strain CVM19633)

Member: Chitooligosaccharide deacetylase, gene chbG (SeSA_A1414), UniProt B4TUD7, EC 3.5.1.105
  N,N'-diacetylchitobiose + H2O = N-acetyl-beta-D-glucosaminyl-(1->4)-D-glucosamine + acetate [RHEA:27469]
  diacetylchitobiose-6'-phosphate + H2O = N'-monoacetylchitobiose-6'-phosphate + acetate [RHEA:35083]
  Cofactors: Mg(2+)
  Location: Cytoplasm
  Function: Involved in the degradation of chitin. ChbG is essential for growth on the acetylated chitooligosaccharides chitobiose and chitotriose but is dispensable for growth on cellobiose and chitosan dimer, the deacetylated form of chitobiose. Deacetylation of chitobiose-6-P and chitotriose-6-P is necessary for both the activation of the chb promoter by the regulatory protein ChbR and the hydrolysis of phosphorylated beta-glucosides by the phospho-beta-glucosidase ChbF. Catalyzes the removal of only one acetyl group from chitobiose-6-P to yield monoacetylchitobiose-6-P, the inducer of ChbR and the substrate of ChbF.
  Evidence for the pathway: by sequence model

Pathway: chitin degradation (glycan degradation) in Salmonella schwarzengrund (strain CVM19633).
